4-hydroxytoremifene
organism not stated, Comparative Toxicogenomics Database, MeSH C062262

Interactions in context:
- 4-hydroxytoremifene binds to and results in decreased activity of ESRRG protein (PMID 16515477)
